# RANBP2-like and GRIP domain-containing protein
KEGG ortholog K24044
Symbol: RGPD

Functional classification:
- KEGG Orthology (KO) > Brite Hierarchies > Protein families: signaling and cellular processes > Domain-containing proteins not elsewhere classified
- Domain-containing proteins not elsewhere classified > Other domain-containing proteins > Tetratricopeptide repeat-containing proteins

Genes in model organisms:
- Homo sapiens (human): RGPD4, RGPD1, RGPD3, RGPD8, RGPD6, RGPD2, RGPD5

References:
- Wang LF et al. Molecular cloning and characterization of a novel testis-specific nucleoporin-related gene. Arch Androl 42:71-84 (1999) PMID:10101573
